Reaction: chloride (CHEBI:17996) + hydrogen peroxide (CHEBI:16240) + hydron (CHEBI:15378) => water (CHEBI:15377) + hypochlorous acid (CHEBI:24757)

Catalytic residues:
- Arg360 (Arg360 in PDB 1vnc chain A, CATH 1.10.606.10): electrostatic stabiliser, hydrogen bond donor
- Ser402 (Ser402 in PDB 1vnc chain A, CATH 1.10.606.10): electrostatic stabiliser, hydrogen bond donor
- His404 (His404 in PDB 1vnc chain A, CATH 1.10.606.10): activator, hydrogen bond acceptor
- Arg490 (Arg490 in PDB 1vnc chain A, CATH 1.10.606.10): electrostatic stabiliser, hydrogen bond donor
- His496 (His496 in PDB 1vnc chain A, CATH 1.10.606.10): covalently attached, metal ligand
- Gly403 (Gly403 in PDB 1vnc chain A, CATH 1.10.606.10), main-N: electrostatic stabiliser, hydrogen bond donor
- Lys353 (Lys353 in PDB 1vnc chain A, CATH 1.10.606.10): electrostatic stabiliser, hydrogen bond donor

Mechanism proposal 1 (rating 3 of 3): The enzyme contains vanadium in the active site. Vanadium has a trigonal bipyramid structure and is coordinated by three non protein oxygen ligands, His496 and an exogenous azide ligand. The negative charge is compensated for by hydrogen bonds to Arg360, Arg490, Lys353, Gly403 and Ser402. Catalysis is thought to occur through a ping-pong mechanism. The first step is the binding of the hydrogen peroxide at the same binding site, His404, as the azide to form a peroxo intermediate. The Cl- then binds the activated peroxidase. This is stabilised by hydrophobic interactions with Trp350, Phe397 and the imidazole ring of His404. Without knowledge of the intermediates formed the exact mechanism remains unknown. His404 is thought to play a crucial role as an acid-base group as changes in pH inhibit the reaction. Nucleophilic attack of Cl- on the activated peroxide or halide oxidation through the coordinated metal would allow the reaction to proceed.
Step 1. The axial hydroxide of the vanadate cofactor deprotonates hydrogen peroxide.
Step 2. The activated hydrogen peroxide initiates a nucleophilic attack on the vanadate in a substitution reaction, eliminating water.
Step 3. One of the equatorial oxo groups deprotonates the attached hydrogen peroxide.
Step 4. The peroxide initiates a nucleophilic attack on the vanadate in a substitution reaction, eliminating hydroxide and forming a three membered ring.
Step 5. A chloride ion adds to the peroxo species.
Step 6. The dioxygen bond undergoes rearrangement to eliminate hypochloroate with concomitant deprotonation of water, which initiates a nucleophilic attack on the vanadate in a coordination reaction to regenerate the cofactor.
Chemical components: cyclisation, coordination, intermediate collapse, substitution (not covered by the Ingold mechanisms), decyclisation, intermediate terminated, dehydration, cofactor used, decoordination from a metal ion, intermediate formation, rate-determining step, intramolecular elimination, proton transfer, native state of cofactor regenerated, overall product formed, coordination to a metal ion, intramolecular nucleophilic substitution, acidic bimolecular nucleophilic substitution, overall reactant used
References: (PMID:15964077); (PMID:10446144); (PMID:8552646); (PMID:16933914); (PMID:19363038); (PMID:25856001); (PMID:27542168); (PMID:18266364); (PMID:25261522)

The enzyme is chloride peroxidase (vanadate dependent) (EC 1.11.1.10), M-CSA entry 14. Reference protein: CPO (P49053) of Curvularia inaequalis (Helminthosporium inaequale).
Chloride peroxidase oxidises chloride in the presence of hydrogen peroxidase to form hypochlorous acid. This acid is the final product of the reaction in the absence of a suitable nucleophilic acceptor. However, it can go on to form a diversity of halogenated reaction products if a convenient nucleophilic acceptor is present. Hypochlorous acid is strongly bacteriocidal and a powerful oxidising agent. It is secreted by pathogenic fungi e.g. Curvularia inaequalis in a mechanism to oxidise plant cell walls to facilitate penetration of the fungus into the host amongst other uses. It can also act upon Br- and I-.
